EC 3.4.22.62: caspase-9 (BRENDA) (part 5 of 6)
Reaction: strict requirement for an Asp residue at position P1 and with a marked preference for His at position P2. It has a preferred cleavage sequence of Leu-Gly-His-Asp-/-Xaa

Post-translational modification:
- nitrosylation (nitrosylation of caspase-9 at C163 is dependent, at least in part, on subcellular localization. 68% of the procaspase-9 in mitochondria is nitrosylated and 11% of the procaspase-9 in the cytoplasm in unstimulated 10C9 human B cells); Homo sapiens [Johnson 2004]
- phosphoprotein (CPP32 processes pro-Mch6 preferentially at Asp330 to generate two subunits of molecular masses 37000 Da and 10000 Da. Granzyme B can also process pro-Mch6 but at a site N-terminal to that cleaved by CPP32 and generates two cleavage products, a large 35000 Da product and a small 12000 Da product); Homo sapiens [Srinivasula 1996]
- phosphoprotein (caspase-9 is phosphorylated at Thr125 in cells by ERK1/2 but not by c-Jun N-terminal kinases or p38 MAPKs); Homo sapiens [Martin 2008]
- phosphoprotein (caspase-9 is phosphorylated on Thr125 in a MEK172-dependent manner in vivo, efficiently phosphorylated on Thr125 by ERK in vitro. Phosphorylation of Thr125 on caspase-9 may be an important mechanism through which growth factor and survival signals that activate the ERK MAPK pathway can inhibit apoptosis); Homo sapiens [Allan 2003]
- phosphoprotein (caspase-9 is regulated during cell cycle through periodic phosphorylation at an inhibitory site, Thr125. This site is phosphorylated by CDK1/cyclin B1 during mitosis and in response to microtubule poisons that arrest cells at this stage of the cell cyclce. Phosphorylation of caspase-9 at Thr125 protects mitoctic cells against apoptosis); Homo sapiens [Allan 2007]
- phosphoprotein (kinase Akt and p21-Ras, an Akt activator, induce phosphorylation of pro-caspase-9 in cells. Akt phosphorylates recombinant caspase-9 in vitro on Ser196 and inhibits its protease activity. Mutant pro-caspase9(Ser196Ala) is resistant to Akt-mediated phosphorylation); Homo sapiens [Cardone 1998]
- phosphoprotein (phophorylation of caspase-9 at the inhibitory threonine residue 125 catalyzed by the protein kinase DYRK1A); Homo sapiens [Seifert 2008]
- phosphoprotein (phophorylation of the inhibitory threonine residue 125, catalyzed by the protein kinase DYRK1A); Mus musculus [Laguna 2008]
- phosphoprotein (phosphorylation of caspase-9 by casein kinase 2 (CK2) on a serine near the site of caspase-8 cleavage, TNF receptor cross-linking promotes dephosphorylation of caspase-9, phosphorylation of caspase-9 by casein kinase 2 (CK2) decreases its susceptibility to cleavage by active caspase-8); Mus musculus [McDonnell 2008]
- phosphoprotein (phosphorylation on Ser196 in hypoxic animals increased); Sus scrofa [Levenbrown 2008]
- phosphoprotein (the enzyme is proteolytically processed into an active cysteine protease); Homo sapiens [Duan H.; Orth K.; Chinnaiyan A.M.; Poirier G.G.; Froelich C.J.; He W.W.; Dixit V.M. 1996]
- phosphoprotein (the kinases PKB-Akt and ERK2 are involved in the phosphorylation of human caspase-9 at Ser196 and Thr125, respectively); Homo sapiens [Johnson 2004]
- proteolytic modification (Apaf-1-mediated processing of procaspase-9 occurs at Asp315 by an intrinsic autocatalytic activity of procaspase-9 itself. Apaf-1 can form oligomers and may facilitate procaspase-9 autoactivation by oligomerizing its precursor molecules); Homo sapiens [Srinivasula 1998]
- proteolytic modification (activation of caspase-9 via proteolytic cleavage); Homo sapiens [Bourguet 2014]
- proteolytic modification (activation site is PEPD-/- (P4,P4,P2,P1)); Homo sapiens [Thornberry 1997]
- proteolytic modification (incubation of cytosol from rat kidney proximal tubule cells with cytochrome c and dATP results in rapid autocatalytic processing of procaspase-9 from 50000 Da to 38000 Da size fragment. Cytochrome c concentration influences the production of alternatively processed forms of caspase-9. At lower cytochrome c concentration, two fragments of caspase-9 of the size 38000 Da and 40000 Da are produced. At higher concentrations of cytochrome c only 38000 Da fragment is detected); Rattus norvegicus [Saikumar 2007]
- proteolytic modification (initiator pro-caspases exist as monomers and possess long pro-domains. These pro-domains contain specific protein-protein interaction sites that are crucial for initiator caspase activation. The pro-domain of caspases-9 contain a caspase activation recruitment domain (CARD) motif. Release of cytochrome-c and other proapoptotic proteins into the cytosol results in the formation of the apoptosome, the activation platform for initiator caspase-9. Flexible linkers connect the caspase activation recruitment domain (CARD) with the large subunit and the large subunit with the small subunit. The linker between the large and small subunits contains the caspase-9 auto-cleavage site (D315). Cleavage at this site generates the p35/p12 form of caspase-9. The p35/p12 form can be further processed by caspase-3 by cleavage at site D330, generating caspase-9); Homo sapiens [Wuerstle 2012]
- proteolytic modification (proteolytic processing is associated with the removal of a leader sequence, processing by caspase-3 at amino acid 130 and 330. Autolytic processing at amino acid 307 and 315); Homo sapiens [Johnson 2004]
- proteolytic modification (proteolytic processing is associiated with the removal of a leader sequence, processing by caspase-3 at amino acid 130 and 330. Autolytic processing at amino acid 307 and 315); Homo sapiens [Johnson 2004]
- proteolytic modification (the enzyme is synthesized as a 46000 Da precursor); Homo sapiens [Kuida 2000]
- proteolytic modification (the uncleaved monomeric zymogen of caspase-9 has very low activity, which is increased upon dimerization. In dimeric caspase-9 cleavage at a specific aspartate residue in the intersubuint linker between the large and small subunits is required for caspase-9 to attain increased activity); Homo sapiens [Huber 2012b]
- proteolytic modification (when bound to the apoptosome, caspase-9 is processed at Asp315, resulting in a CARD-large subunit portion of the enzyme and a small subunit beginning with the N-terminal sequence of ATPF. Proteolytic removal of the CARD domain from the large subunit, which results in decreased activity, is also observed. Processed caspase-9 can be displaced from the apoptosome by additional molecules of procaspase-9, resulting in release of cleaved caspase-9, which can form active dimers); Homo sapiens [Huber 2012a]

Variants:
- engineering of a leucine-zipper-linked dimeric caspase-9 (LZ-C9). Removal of the caspase recruitment domain of procaspase-9 and replacement with the leucine-zipper dimerization domain of the transcriptional factor GCN4. A six residue linker is added in between the leucine zipper and the beginning of the catalytic domain of caspase-9. LZ-C9 is more active than the caspase-9 holoenzyme for acetyl-LEHD-7-amido-4-trifluoromethyl coumarin but much less active the the caspase-9 holoenzyme for the physiological substrate procaspase-3; Homo sapiens [Yin 2006]
- engineering of a leucine-zipper-linked dimeric caspase-9 (LZ-C9). Removal of the caspase recruitment domain of procaspase-9 and replacement with the leucine-zipper dimerization domain of the transcriptional factor GCN4. A six residue linker is added in between the leucine zipper and the beginning of the catalytic domain of caspase-9. LZ-C9 is more active than the caspase-9 holoenzyme for acetyl-LEHD-7-amido-4-trifluoromethylcoumarin but much less active the the caspase-9 holoenzyme for the physiological substrate procaspase-3; Homo sapiens [Yin 2006]
- knockdown of caspase-9 expression by specific siRNA; Homo sapiens [Jeong 2011]
- plasmids pGFP-CASP9 WT/C287/T125 and pGST-CASP9 WT/T125 generated by site-directed mutagenesis; Mus musculus [Laguna 2008]
- analysis (optical sensor for the detection of caspase-9 in a single cell. LEHD-7-amido-4-methylcoumarin covalently attached on the nanoprobe tip of the optical sensor is cleaved during apoptosis by caspase-9 generating free 7-amino-4-methylcoumarin); Homo sapiens [Kasili 2004]
- C172A (the mutant enzyme shows reduced zinc binding compared to the wild-type enzyme); Homo sapiens [Huber 2012b]
- C239S (the mutant enzyme shows reduced zinc binding compared to the wild-type enzyme); Homo sapiens [Huber 2012b]
- C272A (the mutant enzyme shows reduced zinc binding compared to the wild-type enzyme); Homo sapiens [Huber 2012b]
- C272A/C287A (the mutant enzyme shows highly reduced zinc binding compared to the wild-type enzyme); Homo sapiens [Huber 2012b]
- C287A (immunofluorescence staining of cells transiently transfected with vectors encoding caspase-9 point mutation); Homo sapiens [Seifert 2008]
- C287A (the active site mutant enzyme shows reduced zinc binding compared to the wild-type enzyme); Homo sapiens [Huber 2012b]
- C287A/C239S (the mutant enzyme shows reduced zinc binding compared to the wild-type enzyme); Homo sapiens [Huber 2012b]
- C299G (site-directed mutagenesis, the mutant displays significantly decreased proteolytic activity compared to the wild-type enzyme); Larimichthys crocea [Mu 2010]
- C403S (point mutation at C403 of caspase-9 impairs its activation mediated by H2O2, interaction with APAF-1 diminished through the abolition of disulfide formation, weaker association between cytochrome c and the C403S mutant than that between cytochrome c and wild-type caspase-9); Homo sapiens [Zuo 2009]
- caspase-9S is a naturally occuring variant of caspase-9 that is missing most of the large subunit of caspase-9, including the catalytic site, but has the intact prodomain and small subunit. Caspase-9S does not show apoptotic activity in transfection analysis. Overexpression of caspase 9S inhibits apoptosis induced by caspase-9. Caspase-9S inhibits apoptosis induced by tumor necrosis factor alpha, TNF factor-related apoptosis-inducing ligand, Bax, or fas-associated death domain-containing protein as well as the combination of Apaf-1 and caspase-9; Homo sapiens [Seol 1999]
- DELTA1-111 (a truncated form of procaspase-9 missing the first 111 amino acids, and a variety of mutants derived therefrom are expressed in Echerichia coli inclusion bodies. Upon refolding to active enzyme, DELTA1-111 procaspase-9 and mutants are recovered at purity greater than 95% with a final yield of 20-35 mg/L cell culture. the active procaspaseretains its prosegment, while undergoing major auto processing at ASp315 and a minor cleavage at Glu306); Homo sapiens [Sadhukhan 2006]
- DELTA1-111/DELTAA316-D330 (activity with acetyl-LEHD-7-amido-4-trifluoromethyl coumarin is 6fold higher than the activity of mutant DELTA1-111); Homo sapiens [Sadhukhan 2006]
- DELTA1-111/DELTAA316-D330 (activity with acetyl-LEHD-7-amido-4-trifluoromethylcoumarin is 6fold higher than the activity of mutant DELTA1-111); Homo sapiens [Sadhukhan 2006]
- DELTA1-111/E306A/D315A (E306A/D315A mutation blocks autoprocessing and shifts pH optimum from pH 6.2 for DELTA1-111 to pH 7.2. Activity with acetyl-LEHD-7-amido-4-trifluoromethyl coumarin is identical to the activity of mutant DELTA1-111); Homo sapiens [Sadhukhan 2006]
- DELTA1-111/E306D/D315A (activity with acetyl-LEHD-7-amido-4-trifluoromethyl coumarin is 90% of the activity of mutant DELTA1-111); Homo sapiens [Sadhukhan 2006]
- DELTA1-111/E306D/D315A (activity with acetyl-LEHD-7-amido-4-trifluoromethylcoumarin is 90% of the activity of mutant DELTA1-111); Homo sapiens [Sadhukhan 2006]
- DELTA1-111/E306D/DELTAA316-D330 (activity with acetyl-LEHD-7-amido-4-trifluoromethyl coumarin is 7.6fold higher than the activity of mutant DELTA1-111); Homo sapiens [Sadhukhan 2006]
- DELTA1-111/E306D/DELTAA316-D330 (activity with acetyl-LEHD-7-amido-4-trifluoromethylcoumarin is 7.6fold higher than the activity of mutant DELTA1-111); Homo sapiens [Sadhukhan 2006]
- H237A (the active site mutant enzyme shows reduced zinc binding compared to the wild-type enzyme); Homo sapiens [Huber 2012b]
- H249D (site-directed mutagenesis, the mutant displays significantly decreased proteolytic activity compared to the wild-type enzyme); Larimichthys crocea [Mu 2010]
- L228V (site-directed mutagenesis); Larimichthys crocea [Mu 2010]
- S348A (introduction of point mutants into full-length murine caspase-9 (mC-9) cDNA, generated by a two-step PCR method, efficiently cleaved by the active initiator caspase); Mus musculus [McDonnell 2008]
- S348G (introduction of point mutants into full-length murine caspase-9 (mC-9) cDNA, generated by a two-step PCR method, efficiently cleaved by the active initiator caspase); Mus musculus [McDonnell 2008]
- S348V (introduction of point mutants into full-length murine caspase-9 (mC-9) cDNA, generated by a two-step PCR method, efficiently cleaved by the active initiator caspase); Mus musculus [McDonnell 2008]
- S350A (introduction of point mutants into full-length murine caspase-9 (mC-9) cDNA, generated by a two-step PCR method, efficiently cleaved by the active initiator caspase); Mus musculus [McDonnell 2008]
- T125A/C287A (site-directed mutagenesis, immunofluorescence staining of cells transiently transfected with vectors encoding caspase-9 double mutant); Homo sapiens [Seifert 2008]

Subunits:
- proteolytic activity of caspase-9 in a complex with APAF-1 is several orders of magnitude higher than that of the free enzyme. Thus, this complex functions as a holoenzyme in which caspase-9 is the catalytic subunit and APAF-1 its allosteric regulator; Homo sapiens [Rodriguez 1999]
- the caspase family signature histidine active-site H236SQYDCCVVIMLSHG250, the cysteine active-site K290PKLFFIQACGG301 and the caspase 9 characteristic pentapeptide active-site QACGG are located in the p20 domain; Larimichthys crocea [Mu 2010]
- the zymogen caspase-9 has very low activity as a monomer. Activity increases upon dimerization and increases even more profoundly upon interaction with the apoptosome. Caspase-9 does not require intersubunit cleavage for activation; Homo sapiens [Huber 2012a]
- x * 35000, processed caspase-9 protein, SDS-PAGE; Homo sapiens [Checinska 2009]
- x * 37000, processed caspase-9 protein, SDS-PAGE; Homo sapiens [Checinska 2009]
- x * 46200, calculation from nucleotide sequence; Homo sapiens [Srinivasula 1996]
- x * 47000, un-processed caspase-9 protein, SDS-PAGE; Homo sapiens [Checinska 2009]
- x * 68000, observed molecular weight of caspase-9 by tandem mass spectrometry in cell lysates with and without cytochrome c/dATP treatment; Homo sapiens [Checinska 2009]
- x * 69200, calculated molecular weight of caspase-9 by tandem mass spectrometry in cell lysates with and without cytochrome c/dATP treatment; Homo sapiens [Checinska 2009]
- dimer (apoptosome activates caspase-9 by dimerization); Homo sapiens [Pop 2006]
- dimer (dimerisation of caspase-9 results in rapid autocatalytic cleavage, yielding caspase-9 (p35/p12)); Homo sapiens [Wuerstle 2012]
- dimer (processed caspase-9 can be displaced from the apoptosome by additional molecules of procaspase-9, resulting in release of cleaved caspase-9, which can form active dimers); Homo sapiens [Huber 2012a]
- homodimer (gel filtration and SDS-PAGE, caspases are functional as homodimers of monomeric units that comprise an N-terminal prodomain and a catalytic large and small subunit connected by an intersubunit linker. The zymogen (uncleaved) caspase-9 as a monomer has very low activity, which is increased upon dimerization); Homo sapiens [Huber 2012b]
- x * 30000, caspase 9S, SDS-PAGE; Homo sapiens [Seol 1999]

Molecular weight:
- 30000 x * 30000, caspase 9S, SDS-PAGE; Homo sapiens [Seol 1999]
- 35000 Da (processed caspase-9 protein, SDS-PAGE); Homo sapiens [Checinska 2009]
- 37000 Da (processed caspase-9 protein, SDS-PAGE); Homo sapiens [Checinska 2009]
- 46200 Da (x * 46200, calculation from nucleotide sequence); Homo sapiens [Srinivasula 1996]
- 47000 Da (un-processed caspase-9 protein, SDS-PAGE); Homo sapiens [Checinska 2009]
- 52000 Da (pro-caspase-9, Western blot, increased in hypoxic animals); Sus scrofa [Levenbrown 2008]
- 55000 Da (full-length caspase-9, Western blot analysis); Homo sapiens [Eeva 2009]
- 68000 Da (observed molecular weight of caspase-9 by tandem mass spectrometry in cell lysates with and without cytochrome c/dATP treatment); Homo sapiens [Checinska 2009]
- 69200 Da (calculated molecular weight of caspase-9 by tandem mass spectrometry in cell lysates with and without cytochrome c/dATP treatment); Homo sapiens [Checinska 2009]

pH optimum:
- 6.2 (mutant DELTA1-111); Homo sapiens [Sadhukhan 2006]
- 6.5 (assay at); Homo sapiens [Huber 2012a, Huber 2012b]
- 6.5-7 (reaction with acetyl-VEHD-7-amido-4-methylcoumarin); Homo sapiens [Garcia-Calvo 1999]
- 7.2 (mutant DELTA1-111/E306A/D315A); Homo sapiens [Sadhukhan 2006]
- 7.4 (assay at); Homo sapiens, Larimichthys crocea [Jeong 2011, Wu 2011, Mu 2010]
- 7.5 (caspase activity assay at); Homo sapiens [Yiang 2008]

Temperature optimum:
- 37 °C (activity assay at); Mus musculus, Homo sapiens [Kim 2009, Yasuda 2009]
- 37 °C (assay at); Homo sapiens, Larimichthys crocea, Mus musculus [Wu 2011, Mu 2010, Huber 2012a, Brentnall 2013, Huber 2012b]
- 37 °C (caspase activity assay at); Homo sapiens, Mus musculus [Yiang 2008, McDonnell 2008]
- 37 °C (caspase-9 activity determined at); Homo sapiens [Mukherjee 2009]

Cloning:
- adenovirus expression, AdshRNA-C9 and AdshRNA-eGFP vectors, AdBcl-xL and AdNull adenoviral vectors; Mus musculus [Murray 2008]
- B6 splenocytes modified by retroviral transduction, truncated caspase-9 molecule genetically coupled to a modified human FK506-binding protein (FKBPF36V) by generating the iCasp9M-construct, iCasp9M construct (safety switch) and enhanced GFP used for transformation; Mus musculus [de Witte 2008]
- caspase-9 inactivated by mutation at the catalytic domain, generation of dominant negative caspase-9 overexpressing cell lines, expression in Escherichia coli, follicular lymphoma cells transformed with the lentiviral vector pWPI-IRES-GFP; Homo sapiens [Eeva 2009]
- caspase-9 splice variant Casp9-gamma contains only a caspase recruitment domain and lacks the catalytic domain, expression in 293T cells.Casp9-gamma does not promote apoptosis when overexpressed in 293T cells; Homo sapiens [Wang 2006]
- caspase-9S is cloned from human liver cDNA; Homo sapiens [Johnson 2004]
- expressed in Escherichia coli; Mus musculus [Laguna 2008]
- expressed in Escherichia coli, pcmyc vector, pFLAG-CTC vector to generate FLAG-tagged caspase-9 construct; Mus musculus [McDonnell 2008]
- expressed in Escherichia coli, recombinant protein, pcDNA3, pET28a, pEGFP vectors; Homo sapiens [Seifert 2008]
- expression in Escherichia coli; Cricetulus griseus [Yun 2007]
- expression of His-tagged wild-type and mutant enzymes in Escherichia coli strain B21(DE3) in incusion bodies; Homo sapiens [Huber 2012b]
- gene CSP9, DNA and amino acid sequence determination and analysis, phylogenetic analysis, expression in Escherichia coli strain BL21(DE3); Cyprinus carpio [Gao 2013]
- gene Lyccasp9, DNA and maino acid sequence determination and analysis, full-length cDNA of Lyccasp9 is 2595 bp with an open reading frame of 1314 bp encoding a polypeptide of 437 amino acids, which includes a 90-amino acids caspase recruitment domain (CARD, residues 1-90), a 133-amino acids p20 domain (residues 171-303) with two putative caspase family histidine and cysteine active sites, as well as an 87-amino acids p10 domain (residues 348-435); Larimichthys crocea [Mu 2010]
- human caspase-9 (wild type or mutant R10A) are subcloned into the pIND expression plasmid before cotransfection of recombinant pIND and pVgRXR into U2OS cells; Homo sapiens [Martin 2008]
- naturally occuring variant caspase-9S, that is missing most of the large subunit of caspase-9; Homo sapiens [Seol 1999]
- recombinant expression of His6-tagged holoenzyme in Escherichia coli strain BL21(DE3), recombinantindividual expression of large and small subunits in inclusion bodies; Homo sapiens [Huber 2012a]

Purification:
- gel filtration; Homo sapiens [Eeva 2009]
- gel filtration, SDS-PAGE; Homo sapiens [Seifert 2008]
- gel filtration, SDS-PAGE, recombinant protein; Mus musculus [McDonnell 2008]
- recombinant His-tagged wild-type and mutant enzymes from Escherichia coli strain B21(DE3) inclusion bodies by solubilization with guanidine hydrochloride and dialysis, followed by nickel affinity and anion exchange chromatography; Homo sapiens [Huber 2012b]
- recombinant His6-tagged enzyme; Homo sapiens [Duan H.; Orth K.; Chinnaiyan A.M.; Poirier G.G.; Froelich C.J.; He W.W.; Dixit V.M. 1996]
- recombinant His6-tagged enzyme from Escherichia coli strain BL21(DE3) by nickel affinity and anion exchange chromatography; Homo sapiens [Huber 2012a]

Renaturation:
- recombinant His-tagged wild-type and mutant enzymes from Escherichia coli strain B21(DE3) incusion bodies by solubilization with guanidine hydrochloride and dialysis; Homo sapiens [Huber 2012b]

Application:
- medicine (B cell lymphoid malignancies are treated with T cells expressing the chimeric antigen receptor (CAR) specific for the CD19 antigen (CD19.CAR-Ts). The inducible caspase-9 safety switch, i.e. a modified human caspase-9 fused to the human FK506 binding protein, can eliminate CD19.CAR-Ts in a dose-dependent manner, allowing either a selective containment of CD19.CAR-T expansion in case of cytokine release syndrome or complete deletion on demand granting normal B cell reconstitution); Homo sapiens [Diaconu 2017]
- medicine (analysis of a single nucleotide polymorphism (SNP) in the caspase-9 gene in relation to susceptibility to multiple sclerosis (MS)); Homo sapiens [Andreoli 2009]
- medicine (caspase-9 is a target for development of therapeutic approaches for histamine-related diseases); Mus musculus [Furuta 2007]
- medicine (dysregulation of the apoptotic response in differentiating neurons participates in the neuropathology of diseases that display with an imbalance of DYRK1A gene-dosage); Mus musculus [Laguna 2008]
- medicine (effectiveness and specificity of an inducible caspase 9-based safety switch system, to halt an ongoing immune attack, reduction of the risk of severe graft-vs-host disease, murine model for cell therapy-induced type I diabetes); Mus musculus [de Witte 2008]
- medicine (inhibition of the caspase-9 activity would render opportunity to treat patients suffering from neurological diseases such as stroke, neurodegenerative diseases or brain injury caused by hypoxia); Homo sapiens [Kuida 2000]
- medicine (levels of caspase-8 and caspase-9 in sperm and plasma are significantly negatively correlated with sperm concentration, motility and A % (motility grade A). Only in healthy fertile controls sperm concentration is significantly negatively correlated with caspase-9 in sperm. Caspase-8 and caspase-9 in sperm and plasma are correlated with sperm motility, and can reflect the quality of sperm in vitro); Homo sapiens [Wei 2015]
- medicine (mechanisms of adenosine-induced apoptosis in human colonic cancer cells); Homo sapiens [Yasuda 2009]
- medicine (there is a weak correlation between activated caspase-9 and poor neurologic outcome after severe traumatic brain injury); Homo sapiens [Darwish 2010]
- pharmacology (NaF-induced apoptosis of osteoblasts, in vitro studies, pronounced negative effect of NaF treatment on indices of survival of osteoblasts, decreased proliferation, increased apoptosis and increased caspase-3 and caspase-9 mRNA); Rattus norvegicus [Yan 2008]
- pharmacology (analysis and improvement of apoptosome inhibitors); Homo sapiens [Mondragon 2008]
- pharmacology (drug development, studies on mechanisms of apoptosis activated in response to marine sponge extracts of Polymastia janeirensis); Homo sapiens [Conte da Frota 2008]
- pharmacology (in vitro analysis of apoptotic mechanism of isorhamnetin in Lewis lung cancer (LLC) cells, in vivo anti-cancer efficacy); Mus musculus [Lee 2008]
- pharmacology (rituximab-induced apoptosis highly dependent on caspase-9 activation, regulated by Bcl-xL expression); Homo sapiens [Eeva 2009]
- pharmacology (studies on mechanisms of apoptosis induced by high linear energy transfer (LET) radiation); Homo sapiens [Yamakawa 2008]
- pharmacology (studies on mechanisms of apoptosis induced by ionizing radiation in human leukaemic cells with a different status of p53 (TP53 tumor suppressor gene)); Homo sapiens [Tichy 2008]
- pharmacology (studies on molecular mechanisms of caspase-9 activation mediated by reactive oxygen species (ROS)); Homo sapiens [Zuo 2009]
- pharmacology (studies on the mechanism of cordycepin-induced apoptosis in MA-10 Leydig tumor cells); Mus musculus [Jen 2009]
- pharmacology (the cellular-FLICE inhibitory protein (c-FLIP) analyzed as a potential therapeutic target for breast cancers); Homo sapiens [Day 2008]
- pharmacology (therapeutic usefulness of the herbal drug Hwanggunchungyitang (HGCYT) against cadmium (Cd2+)-induced activation of caspase-9); Mus musculus [Kim 2009]

References:
[Duan H.; Orth K.; Chinnaiyan A.M.; Poirier G.G.; Froelich C.J.; He W.W.; Dixit V.M. 1996] Duan H.; Orth K.; Chinnaiyan A.M.; Poirier G.G.; Froelich C.J.; He W.W.; Dixit V.M. ICE-LAP6, a novel member of the ICE/Ced-3 gene family, is activated by the cytotoxic T cell protease granzyme B (1996), J. Biol. Chem., 271, 16720-16724.
[Srinivasula 1996] Srinivasula, S.M.; Fernandes-Alnemri, T.; Zangrilli, J.; Robertson, N.; Armstrong, R.C.; Wang, L.; Trapani, J.A.; Tomaselli, K.J.; Litwack, G.; Alnemri E.S. The Ced-3/interleukin 1beta converting enzyme-like homolog Mch6 and the lamin-cleaving enzyme Mch2alpha are substrates for the apoptotic mediator CPP32 (1996), J. Biol. Chem., 271, 27099-27106.
[Seol 1999] Seol, D.W.; Billiar, T.R. A caspase-9 variant missing the catalytic site is an endogenous inhibitor of apoptosis (1999), J. Biol. Chem., 274, 2072-2076.
[Allan 2003] Allan, L.A.; Morrice, N.; Brady, S.; Magee, G.; Pathak, S.; Clarke, P.R. Inhibition of caspase-9 through phosphorylation at Thr 125 by ERK MAPK (2003), Nat. Cell Biol., 5, 647-654.
[Kuida 2000] Kuida, K. Caspase-9 (2000), Int. J. Biochem. Cell Biol., 32, 121-124.
[Rodriguez 1999] Rodriguez, J.; Lazebnik, Y. Caspase-9 and APAF-1 form an active holoenzyme (1999), Genes Dev., 13, 3179-3184.
[Garcia-Calvo 1999] Garcia-Calvo, M.; Peterson, E.P.; Rasper, D.M.; Vaillancourt, J.P.; Zamboni, R.; Nicholson, D.W.; Thornberry, N.A. Purification and catalytic properties of human caspase family members (1999), Cell Death Differ., 6, 362-369.
[Srinivasula 1998] Srinivasula, S.M.; Ahmad, M.; Fernandes-Alnemric, T.; Alnemri, E.S. Autoactivation of procaspase-9 by Apaf-1-mediated oligomerization (1998), Mol. Cell, 1, 949-957.
[Cardone 1998] Cardone, M.H.; Roy, N.; Stennicke, H.R.; Salvesen, G.S.; Franke, T.F.; Stanbridge, E.; Frisch, S.; Reed, J.C. Regulation of cell death protease caspase-9 by phosphorylation (1998), Science, 282, 1318-1321.
[Thornberry 1997] Thornberry, N.A.; Rano, T.A.; Peterson, E.P.; et al. A combinatorial approach defines specificities of members of the caspase family and granzyme B. Functional relationships established for key mediators of apoptosis (1997), J. Biol. Chem., 272, 17907-17911.
[Johnson 2004] Johnson, C.R.; Jarvis, W.D. Caspase-9 regulation: an update (2004), Apoptosis, 9, 423-427.
[Kasili 2004] Kasili, P.M.; Song, J.M.; Vo-Dinh, T. Optical sensor for the detection of caspase-9 activity in a single cell (2004), J. Am. Chem. Soc., 126, 2799-2806.
[Wang 2006] Wang, P.; Shi, T.; Ma, D. Cloning of a novel human caspase-9 splice variant containing only the CARD domain (2006), Life Sci., 79, 934-940.
[Yin 2006] Yin, Q.; Park, H.H.; Chung, J.Y.; Lin, S.C.; Lo, Y.C.; da Graca, L.S.; Jiang, X.; Wu, H. Caspase-9 holoenzyme is a specific and optimal procaspase-3 processing machine (2006), Mol. Cell, 22, 259-268.
[Pop 2006] Pop, C.; Timmer, J.; Sperandio, S.; Salvesen, G.S. The apoptosome activates caspase-9 by dimerization (2006), Mol. Cell, 22, 269-275.
[Sadhukhan 2006] Sadhukhan, R.; Leone, J.W.; Lull, J.; Wang, Z.; Kletzien, R.F.; Heinrikson, R.L.; Tomasselli, A.G. An efficient method to express and refold a truncated human procaspase-9: a caspase with activity toward Glu-X bonds (2006), Protein Expr. Purif., 46, 299-308.
[Saikumar 2007] Saikumar, P.; Mikhailova, M.; Pandeswara, S.L. Regulation of caspase-9 activity by differential binding to the apoptosome complex (2007), Front. Biosci., 12, 3343-3354.
[Furuta 2007] Furuta, K.; Nakayama, K.; Sugimoto, Y.; Ichikawa, A.; Tanaka, S. Activation of histidine decarboxylase through post-translational cleavage by caspase-9 in a mouse mastocytoma P-815 (2007), J. Biol. Chem., 282, 13438-13446.
[Martin 2008] Martin, M.C.; Allan, L.A.; Mancini, E.J.; Clarke, P.R. The docking interaction of caspase-9 with ERK2 provides a mechanism for the selective inhibitory phosphorylation of caspase-9 at threonine 125 (2008), J. Biol. Chem., 283, 3854-3865.
[Yun 2007] Yun, C.Y.; Liu, S.; Lim, S.F.; Wang, T.; Chung, B.Y.; Jiat Teo, J.; Chuan, K.H.; Soon, A.S.; Goh, K.S.; Song, Z. Specific inhibition of caspase-8 and -9 in CHO cells enhances cell viability in batch and fed-batch cultures (2007), Metab. Eng., 9, 406-418.
[Allan 2007] Allan, L.A.; Clarke, P.R. Phosphorylation of caspase-9 by CDK1/cyclin B1 protects mitotic cells against apoptosis (2007), Mol. Cell, 26, 301-310.
[Eeva 2009] Eeva, J.; Nuutinen, U.; Ropponen, A.; Maettoe, M.; Eray, M.; Pellinen, R.; Wahlfors, J.; Pelkonen, J. The involvement of mitochondria and the caspase-9 activation pathway in rituximab-induced apoptosis in FL cells (2009), Apoptosis, 14, 687-698.
[Yan 2008] Yan, X.; Feng, C.; Chen, Q.; Li, W.; Wang, H.; Lv, L.; Smith, G.W.; Wang, J. Effects of sodium fluoride treatment in vitro on cell proliferation, apoptosis and caspase-3 and caspase-9 mRNA expression by neonatal rat osteoblasts (2008), Arch. Toxicol., 83, 451-458.
[Day 2008] Day, T.W.; Huang, S.; Safa, A.R. c-FLIP knockdown induces ligand-independent DR5-, FADD-, caspase-8-, and caspase-9-dependent apoptosis in breast cancer cells (2008), Biochem. Pharmacol., 76, 1694-1704.
[Kim 2009] Kim, S.J.; Shin, B.G.; Choi, I.Y.; Kim, D.H.; Kim, M.C.; Myung, N.Y.; Moon, P.D.; Lee, J.H.; An, H.J.; Kim, N.H.; Lee, J.Y.; So, H.S.; Park, R.K.; Jeong, H.J.; Um, J.Y.; Kim, H.M.; Hong, S.H. Hwanggunchungyitang prevents cadmium-induced ototoxicity through suppression of the activation of caspase-9 and extracellular signal-related kinase in auditory HEI-OC1 cells (2009), Biol. Pharm. Bull., 32, 213-219.
[Lee 2008] Lee, H.J.; Lee, H.J.; Lee, E.O.; Ko, S.G.; Bae, H.S.; Kim, C.H.; Ahn, K.S.; Lu, J.; Kim, S.H. Mitochondria-cytochrome C-caspase-9 cascade mediates isorhamnetin-induced apoptosis (2008), Cancer Lett., 270, 342-353.
[Yamakawa 2008] Yamakawa, N.; Takahashi, A.; Mori, E.; Imai, Y.; Furusawa, Y.; Ohnishi, K.; Kirita, T.; Ohnishi, T. High LET radiation enhances apoptosis in mutated p53 cancer cells through Caspase-9 activation (2008), Cancer Sci., 99, 1455-1460.
[Zuo 2009] Zuo, Y.; Xiang, B.; Yang, J.; Sun, X.; Wang, Y.; Cang, H.; Yi, J. Oxidative modification of caspase-9 facilitates its activation via disulfide-mediated interaction with APAF-1 (2009), Cell Res., 19, 449-457.
[Laguna 2008] Laguna, A.; Aranda, S.; Barallobre, M.J.; Barhoum, R.; Fernandez, E.; Fotaki, V.; Delabar, J.M.; de la Luna, S.; de la Villa, P.; Arbones, M.L. The protein kinase DYRK1A regulates caspase-9-mediated apoptosis during retina development (2008), Dev. Cell, 15, 841-853.
[Jen 2009] Jen, C.Y.; Lin, C.Y.; Leu, S.F.; Huang, B.M. Cordycepin induced MA-10 mouse Leydig tumor cell apoptosis through caspase-9 pathway (2009), Evid. Based. Complement Alternat. Med., 2009, 1-10.
[Seifert 2008] Seifert, A.; Allan, L.A.; Clarke, P.R. DYRK1A phosphorylates caspase 9 at an inhibitory site and is potently inhibited in human cells by harmine (2008), FEBS J., 275, 6268-6280.
[Yiang 2008] Yiang, G.T.; Yu, Y.L.; Hu, S.C.; Chen, M.H.; Wang, J.J.; Wei, C.W. PKC and MEK pathways inhibit caspase-9/-3-mediated cytotoxicity in differentiated cells (2008), FEBS Lett., 582, 881-885.
[Tichy 2008] Tichy, A.; Zaskodova, D.; Pejchal, J.; Rezacova, M.; Osterreicher, J.; Vavrova, J.; Cerman, J. Gamma irradiation of human leukaemic cells HL-60 and MOLT-4 induces decrease in Mcl-1 and Bid, release of cytochrome c, and activation of caspase-8 and caspase-9 (2008), Int. J. Radiat. Biol., 84, 523-530.
[Conte da Frota 2008] Conte da Frota, M.L.; Braganhol, E.; Delgado Canedo, A.; Klamt, F.; Apel, M.A.; Mothes, B.; Lerner, C.; Oliveira Battastini, A.M.; Henriques, A.T.; Fonseca Moreira, J.C. Extracts of marine sponge Polymastia janeirensis induce oxidative cell death through a caspase-9 apoptotic pathway in human U138MG glioma cell line (2008), Invest. New Drugs, 27, 440-446.
[McDonnell 2008] McDonnell, M.A.; Abedin, M.J.; Melendez, M.; Platikanova, T.N.; Ecklund, J.R.; Ahmed, K.; Kelekar, A. Phosphorylation of murine caspase-9 by the protein kinase casein kinase 2 regulates its cleavage by caspase-8 (2008), J. Biol. Chem., 283, 20149-20158.
[Murray 2008] Murray, T.V.; McMahon, J.M.; Howley, B.A.; Stanley, A.; Ritter, T.; Mohr, A.; Zwacka, R.; Fearnhead, H.O. A non-apoptotic role for caspase-9 in muscle differentiation (2008), J. Cell Sci., 121, 3786-3793.
[Yasuda 2009] Yasuda, Y.; Saito, M.; Yamamura, T.; Yaguchi, T.; Nishizaki, T. Extracellular adenosine induces apoptosis in Caco-2 human colonic cancer cells by activating caspase-9/-3 via A(2a) adenosine receptors (2009), J. Gastroenterol., 44, 56-65.
[de Witte 2008] de Witte, M.A.; Jorritsma, A.; Swart, E.; Straathof, K.C.; de Punder, K.; Haanen, J.B.; Rooney, C.M.; Schumacher, T.N. An inducible caspase 9 safety switch can halt cell therapy-induced autoimmune disease (2008), J. Immunol., 180, 6365-6373.
[Mondragon 2008] Mondragon, L.; Orzaez, M.; Sanclimens, G.; Moure, A.; Arminan, A.; Sepulveda, P.; Messeguer, A.; Vicent, M.J.; Perez-Paya, E. Modulation of cellular apoptosis with apoptotic protease-activating factor 1 (Apaf-1) inhibitors (2008), J. Med. Chem., 51, 521-529.
[Andreoli 2009] Andreoli, V.; Trecroci, F.; La Russa, A.; Valentino, P.; Condino, F.; Latorre, V.; Nistico, R.; Pirritano, D.; Del Giudice, F.; Canino, M.; Cittadella, R.; Quattrone, A. CASP-9: A susceptibility locus for multiple sclerosis in Italy (2009), J. Neuroimmunol., 210, 100-103.
[Checinska 2009] Checinska, A.; Giaccone, G.; Rodriguez, J.A.; Kruyt, F.A.; Jimenez, C.R. Comparative proteomics analysis of caspase-9-protein complexes in untreated and cytochrome c/dATP stimulated lysates of NSCLC cells (2009), J. Proteomics, 72, 575-585.
[Mukherjee 2009] Mukherjee, J.J.; Gupta, S.K.; Kumar, S. Inhibition of benzopyrene-diol-epoxide (BPDE)-induced bax and caspase-9 by cadmium: role of mitogen activated protein kinase (2009), Mutat. Res., 661, 41-46.
[Levenbrown 2008] Levenbrown, Y.; Ashraf, Q.M.; Maounis, N.; Mishra, O.P.; Delivoria-Papadopoulos, M. Phosphorylation of caspase-9 in the cytosolic fraction of the cerebral cortex of newborn piglets following hypoxia (2008), Neurosci. Lett., 447, 96-99.
[Darwish 2010] Darwish, R.S.; Amiridze, N.S. Detectable levels of cytochrome C and activated caspase-9 in cerebrospinal fluid after human traumatic brain injury (2010), Neurocrit. Care, 12, 337-341.
[Jeong 2011] Jeong, H.S.; Choi, H.Y.; Lee, E.R.; Kim, J.H.; Jeon, K.; Lee, H.J.; Cho, S.G. Involvement of caspase-9 in autophagy-mediated cell survival pathway (2011), Biochim. Biophys. Acta, 1813, 80-90.
[Wu 2011] Wu, Y.; Wang, D.; Wang, X.; Wang, Y.; Ren, F.; Chang, D.; Chang, Z.; Jia, B. Caspase 3 is activated through caspase 8 instead of caspase 9 during H2O2-induced apoptosis in HeLa cells (2011), Cell. Physiol. Biochem., 27, 539-546.
[Mu 2010] Mu, Y.; Xiao, X.; Zhang, J.; Ao, J.; Chen, X. Molecular cloning and functional characterization of caspase 9 in large yellow croaker (Pseudosciaena crocea) (2010), Dev. Comp. Immunol., 34, 300-307.
[Gao 2013] Gao, D.; Xu, Z.; Zhang, X.; Wang, H.; Wang, Y.; Min, W. Molecular cloning, immunohistochemical localization, characterization and expression analysis of caspase-9 from the purse red common carp (Cyprinus carpio) exposed to cadmium (2013), Aquat. Toxicol., 142-143, 53-62.
[Bourguet 2014] Bourguet, C.B.; Boulay, P.L.; Claing, A.; Lubell, W.D. Design and synthesis of novel azapeptide activators of apoptosis mediated by caspase-9 in cancer cells (2014), Bioorg. Med. Chem. Lett., 24, 3361-3365.
[Huber 2012a] Huber, K.L.; Ghosh, S.; Hardy, J.A. Inhibition of caspase-9 by stabilized peptides targeting the dimerization interface (2012), Biopolymers, 98, 451-465.
[Brentnall 2013] Brentnall, M.; Rodriguez-Menocal, L.; De Guevara, R.L.; Cepero, E.; Boise, L.H. Caspase-9, caspase-3 and caspase-7 have distinct roles during intrinsic apoptosis (2013), BMC Cell Biol., 14, 32.
[Wuerstle 2012] Wuerstle, M.L.; Laussmann, M.A.; Rehm, M. The central role of initiator caspase-9 in apoptosis signal transduction and the regulation of its activation and activity on the apoptosome (2012), Exp. Cell Res., 318, 1213-1220.
[Huber 2012b] Huber, K.L.; Hardy, J.A. Mechanism of zinc-mediated inhibition of caspase-9 (2012), Protein Sci., 21, 1056-1065.
[Wei 2015] Wei, X.; Li, Q.; Han, Z.; Lin, D.; Yu, P. Differences in caspase-8 and -9 activity and sperm motility in infertile males of Li nationality in China (2015), Int. J. Clin. Exp. Med., 8, 4721-4726 .
[Diaconu 2017] Diaconu, I.; Ballard, B.; Zhang, M.; Chen, Y.; West, J.; Dotti, G.; Savoldo, B. Inducible caspase-9 selectively modulates the toxicities of CD19-specific chimeric antigen receptor-modified T cells (2017), Mol. Ther., 25, 580-592 .